MLPH (Homo sapiens): relations recorded in Comparative Toxicogenomics Database
Gene-to-gene relations here were derived automatically, often by joining two papers through a shared chemical. They need not mean that one gene acts on the other.

MLPH has its expression controlled by ESR2 [PMID 20404318]; NOG [PMID 27188386]; TGFB1 [PMID 30165855].
MLPH is affected by 1,1,1-Trichloro-2-(o-chlorophenyl)-2-(p-chlorophenyl)ethane [PMID 19371625]; 1-nitropyrene [PMID 19041380]; 17alpha-ethynylestradiol [PMID 17557909, 18936297]; 17beta-estradiol [PMID 20404318, 23019147, 30165855]; 17beta-hydroxy-5alpha-androstan-3-one [PMID 29581250]; 2,2',5,5'-tetrachlorobiphenyl [PMID 36804509]; 2,3,7,8-tetrachlorodibenzodioxine [PMID 20106945, 21632981]; 2-palmitoylglycerol [PMID 37199045]; 3-methylcholanthrene [PMID 20348232]; 4,4'-sulfonyldiphenol [PMID 31601247]; BKM120 [PMID 36139627]; CGP 52608 [PMID 28238834]; FR900359 [PMID 37730182]; N-nitrosodiethylamine [PMID 21527772]; Nicotine [PMID 23825647]; O-methyleugenol [PMID 32234424]; Resveratrol [PMID 23557933]; S-(1,2-dichlorovinyl)-L-cysteine [PMID 35811015]; aflatoxin B1 [PMID 22100608]; all-trans-retinoic acid [PMID 23724009]; aristolochic acid A [PMID 33212167]; arsenite(3-) [PMID 23974009]; benzo[a]pyrene [PMID 21632981, 21871943, 27901495, 32234424]; bisphenol A [PMID 19371625, 20170705, 23019147, 26063408, 27685785, 32156529]; cadmium atom [PMID 35301059].
MLPH is affected by carbamazepine [PMID 25979313]; cisplatin [PMID 27392435]; cyclosporin A [PMID 27989131]; diethylstilbestrol [PMID 19371625]; dimethylarsinous acid [PMID 23487506]; dorsomorphin [PMID 27188386]; doxorubicin [PMID 29803840]; genistein [PMID 19371625, 23019147]; lipopolysaccharide [PMID 35811015]; methylarsonous acid [PMID 23487506]; nickel atom [PMID 24768652, 25583101]; pesticide [PMID 30248838]; phenylmercury acetate [PMID 26272509, 27188386]; progesterone [PMID 21540246]; quercetin [PMID 21632981]; ribonucleotide; sotorasib [PMID 36139627]; temozolomide [PMID 31758290]; trametinib [PMID 36139627]; trichostatin A [PMID 24935251]; valproic acid [PMID 23527032]; zearalenone [PMID 19371625].
MLPH is in a complex with AHR; RORA.